Relations of Homo sapiens TMEM52B in Comparative Toxicogenomics Database, through Pathway Commons

TMEM52B is affected by N(alpha)-methyl-L-tryptophan [PMID 31054353]; S-(1,2-dichlorovinyl)-L-cysteine [PMID 35811015]; aflatoxin B1 [PMID 30157460]; aristolochic acid A [PMID 33212167]; benzo[a]pyrene [PMID 27901495]; bisphenol A [PMID 31601247]; cisplatin [PMID 27594783]; doxorubicin [PMID 29803840]; nickel sulfate [PMID 22714537]; perfluorobutyric acid [PMID 36251517]; perfluorooctanoic acid [PMID 36251517]; prothioconazole [PMID 35048155]; sodium arsenite [PMID 22714537, 34032870, 37682722]; valproic acid [PMID 23179753]; zoledronic acid [PMID 24714768].